MNXR206854: reaction in the MetaNetX namespace

Reaction: Dihydrosirohydrochlorin + Co(2+) = cobalt-precorrin 2
Not balanced or not checked.

The same reaction in each source database:
- VMH SHCHCC: Co2+ + dihydrosirohydrochlorin => 3 h + cobalt-precorrin 2
